ASF2 (SGD:S000002356)
Organism: Saccharomyces cerevisiae S288C
Type: Gene Ontology causal activity model

Annotated activities:
- ASF2 has no recorded molecular function [GO_REF:0000015]
- ASF2 acts in silent mating-type cassette heterochromatin formation [PMID 9290207]
Other statements:
- ASF2 (located in chromosome, telomeric region) [PMID 15282802]
- ASF2 (located in nucleus) [PMID 14562095]